MNXR200787: L-glutamate--[L-glutamyl-carrier protein] ligase

Reaction: holo-[peptidyl-carrier protein] + ATP + L-glutamate = diphosphate + L-glutamyl-[peptidyl-carrier protein] + AMP
Not balanced or not checked.
EC numbers: 6.2.1.68 (L-glutamate--[L-glutamyl-carrier protein] ligase)

The same reaction in each source database:
- Rhea 62452: holo-[peptidyl-carrier protein] + L-glutamate + ATP = L-glutamyl-[peptidyl-carrier protein] + AMP + diphosphate
